SynGO synapse annotation of Magi2
GO-CAM causal activity model. Organism: Rattus norvegicus.
Rationale: Fig. 8D-I, the figure show that S-SCAM is required for the development or maintenance of inhibitory synaptic structures containing gephyrin and VGAT by linking IgSF9b and neuroligin 2 at the inhibitory synapses" Literal: "To see if S-SCAM is critically involved in linking IgSF9b and neuroligin 2 clusters in neurons, we tested whether S-SCAM knockdown decreases the colocalization between IgSF9b and neuroligin 2. We found that S-SCAM knockdown (sh-S-SCAM, DIV 15-20) in cultured interneurons suppressed the colocalization between IgSF9b and neuroligin 2, whereas it had no effect on the number of single IgSF9b or neuroligin 2 clusters (Fig. 8, D-G). A mutant knockdown construct that lacks the knockdown activity (sh-S-SCAM*) had no effect on the colocalization between IgSF9b and neuroligin 2. In addition, S-SCAM knockdown decreased the number of VGAT-positive gephyrin clusters (Fig. 8, H and I). These results suggest that S-SCAM is required for the close association between IgSF9b- and neuroligin 2-containing subsynaptic domains in interneurons, and that S-SCAM is required for the development or maintenance of inhibitory synaptic structures containing gephyrin and VGAT.". Experimental description: Experiments of MAGI2 knockdown with sh-interference are made in rat. Literal from M&M "Hippocampal neuron cultures were obtained from rat embryonic day-18 (E18) embryos as described previously (Goslin and Banker 1991)".
Gene products: Magi2

Annotated activities:
1. activity of Magi2 [RNAi, cell-based assay, confocal microscopy, immunodetection assay: PMID 23751499]
   part of: regulation of synaptic membrane adhesion (occurs in GABA-ergic synapse (part of hippocampal formation)) [PMID 23751499]